tributyltin
organism not stated, Comparative Toxicogenomics Database, MeSH C011559

Tributyltin results in decreased activity of protein:
- CYP19A1 (PMID 15276081)

Tributyltin results in increased activity of protein:
- PPARG (PMID 24513447)

Tributyltin binds to protein:
- RXRA (PMID 24513447)

Tributyltin results in increased expression of mRNA:
- TRH (PMID 20399831)
